Ghaffari2019 - Thrombomodulin Gene Expression after Retinoic Acid Treatment for Cancer Patients with Coagulation Disorders (BioModels MODEL1907140001)

Publication: PMID 30764845

Publication includes a mathematical model for how retinoic acid affects thrombomodulin gene and mRNA expression as well as a two-compartment pharmacokinetic model for retinoic acid.

Compartments: compartment (size 1e-12)

Species
- TM_mRNA: initial 0. Thrombomodulin mRNA
- TM: initial 1.9e-05. Thrombomodulin protein
- RA: initial 1e-05. Retinoic acid
- REC1t: initial 1e-06. molar concentration of all RA binding receptor.
- sTM: initial 1

Reactions
1. TM_mRNA_synthesis: (nothing) => TM_mRNA
   rate = compartment * TM_mRNA_synthesis_0(I, I0)
   TM mRNA synthesis depedent on RA and Retinoic acid receptor
2. TM_protein_synthesis: (nothing) => TM
   modifier: TM_mRNA (raises the rate)
   rate = compartment * TM_protein_synthesis_0(Ktrans, TM_mRNA)
   TM protein synthesis
3. TM_mRNA_Degradation: TM_mRNA => (nothing)
   rate = compartment * Kdm * TM_mRNA
4. TM_Degradation: TM => (nothing)
   rate = compartment * Kdp * TM
5. sTM-synthesis: (nothing) => sTM
   modifier: TM
   rate = compartment * sTM_syn(c1, TM)
6. sTM-utilisation: sTM => (nothing)
   rate = compartment * k1 * sTM
   with k1 = 0.1

Rules and equations
- c1 = c2 * sTM / TM
- I = Imax * RA * REC1t / (RA * REC1t + Kd2 * (RA + Kd1))
- I0 = Kdm * ICtmr
- Ktrans = Kdp * ICtm / ICtmr

Functions
- sTM_syn(c1, TM) = c1 * TM
- TM_mRNA_synthesis_0(I, I0) = I + I0
- TM_protein_synthesis_0(Ktrans, TMR) = Ktrans * TMR

Parameters
Imax = 1.6e-09 mol/(l*h); Kd2 = 1.5e-08 mol/l; Kd1 = 8e-09 mol/l; Kdp = 0.0845 1/h; Kdm = 0.256 1/h; ICtmr = 1.6e-08 mol/l; ICtm = 2.14e-05 mole/l; c2 = 0.11 1/h